MNXR165167: reaction in the MetaNetX namespace

Reaction: CO2 (MNXM13) + (20,21)-dihydro-20-hydroxydigitoxigenin (MNXM819573) = H(+) (MNXM1) + 3beta,14beta-dihydroxy-5beta-pregnane-20-one-21-O-malonylhemiester (MNXM819572)
Mass and charge balanced.
Compounds:
- CO2 (MNXM13; chebi:16526), CO2, charge 0, SMILES O=C=O
- (20,21)-dihydro-20-hydroxydigitoxigenin (MNXM819573; metacycM:CPD-22599), C23H36O5, charge 0, SMILES C[C@]12CC[C@H](O)C[C@H]1CC[C@@H]1[C@@H]2CC[C@]2(C)[C@@H](C3(O)COC(=O)C3)CC[C@]12O
- H(+) (MNXM1; mnx:PROTON), H, charge 1, SMILES [H+]
- 3beta,14beta-dihydroxy-5beta-pregnane-20-one-21-O-malonylhemiester (MNXM819572; metacycM:CPD-22598), C24H35O7, charge -1, SMILES C[C@]12CC[C@H](O)C[C@H]1CC[C@@H]1[C@@H]2CC[C@]2(C)[C@@H](C(=O)COC(=O)CC(=O)[O-])CC[C@]12O

The same reaction in each source database:
- MetaCyc RXN-20957: 3beta,14beta-dihydroxy-5beta-pregnane-20-one-21-O-malonylhemiester + H+ => (20,21)-dihydro-20-hydroxydigitoxigenin + CO2
